Pathway figure: Regulation of de novo lipogenesis by SREBP1c and ChREBP
Paper: De novo lipogenesis in the liver in health and disease: more than just a shunting yard for glucose. Francis W. B. Sanders, et al. Biol Rev Camb Philos Soc. 2016 May;91(2):452-468. PMC4832395, Figure 4
Text mining of the figure suggests these Homo sapiens genes: GSK3B, SCAP, FAS, ELOVL6, PKLR, F2

Caption: Regulation of de novo lipogenesis by SREBP1c and ChREBP. Insulin activation of the insulin receptor leads to phosphorylation of insulin receptor substrate 1 (IRS1), which subsequently activates phosphoinositide 3‐kinase (PI3K), leading to the phosphorylation of phosphatidylinositol (4,5)‐bisphosphate (PIP2) to form phosphatidylinositol (3,4,5)‐trisphosphate (PIP3). PIP3 activates both phosphoinositide‐dependent kinase 1 (PDK1) and mammalian target of rapamycin complex 2 (mTORC2) (Gan et al., ). mTORC2 and PDK1 each lead to phosphorylation of protein kinase B (PKB), with mTORC2 promoting PKB‐mediated inhibition of glycogen synthase kinase 3β (GSK3β) (Hagiwara et al., ). PKB also activates mTORC1, leading to activation of ribosomal protein S6 kinase 1 (S6K1) which leads to nuclear localisation of liver X receptor α (LXRα) (Hwahng et al., ), heterodimerisation with retinoid X receptor (RXR) and subsequent transcription of lipogenic genes including sterol regulatory element binding protein 1c (SREBP1c). Full maturation of SREBP1c is promoted by the activity of mTORC1 through inhibition of lipin 1 (Peterson et al., ), as well as through inhibition of GSK3β by PKB. Both of these events leads to disinhibition of SREBP1c maturation and nuclear localisation. The nascent SREBP1c is a transmembrane protein in the lipid bilayer of the endoplamic reticulum (ER), associated with SREBP cleavage activated protein (SCAP), and insulin‐induced gene 1 (INSIG1). INSIG1 inhibits the SCAP‐mediated shuttling of SREBP1c to the Golgi apparatus via coat protein II (COPII)‐coated vesicles. When SREBP1c and SCAP are phosphorylated or sterols bind to SCAP it changes conformation dissociating from INSIG1 and allowing interaction with COPII coat proteins. SREBP1c is subsequently cleaved by two proteases, site 1‐protease (S1P) and site 2‐protease (S2P), in the Golgi leading to dissociation of SREBP1c from SCAP and removal of the transmembrane domain to allow the mature form of SREBP1c to localise to the nucleus. Once in the nucleus SREBP1c promotes transcription of lipogenic genes including fatty acid synthase (FAS), stearoyl‐CoA desaturase 1 (SCD1), elongation of long‐chain fatty acids family member 6 (ELOVL6), and acetyl CoA carboxylase (ACC). Glucose delivery to the hepatocyte also stimulated the transcription of lipogenic genes via the activation of carbohydrate response element binding protein (ChREBP). This occurs as glucose enters hepatocytes via glucose transporter 2 (GLUT2), and enters the glycolytic pathway. Initially glucose is phosphorylated to glucose 6‐phosphate (G6P), followed by isomerisation to fructose 6‐phosphate (F6P) and further phosphorylation to fructose‐2,6‐bisphosphate (F2,6P) through glycolysis. It has been suggested that both G6P and F2,6P through incompletely elucidated pathways lead to the dephosphorylation of ChREBP and dissociation from the cytosolic protein 14‐3‐3. This allows nuclear localisation of ChREBP and subsequent transcription of its target lipogenic genes, including FAS, SCD1, ELOVL6, ACC and pyruvate kinase, liver and RBC (Pklr).
